Causal activity model. Organism: Danio rerio.

1. activity of tmem39a [PMID 36232766]
   is causally upstream of or within cellular response to cold [PMID 36232766]
2. activity of tmem39a [PMID 36232766]
   is causally upstream of or within response to cold [PMID 36232766]

Gene products: tmem39a

Model: Cellular response to cold enabled by tmem39a Drer